MNXR195149: phospholipase A2

Reaction: 1-Acyl-sn-glycero-3-phospholipid + (9Z)-octadecenoate = 1-Acyl-2-oleoyl-sn-glycero-3-phospholipid + H2O
Not balanced or not checked.
Compounds:
- 1-Acyl-sn-glycero-3-phospholipid (MNXM1137471; sabiorkM:32129)
- (9Z)-octadecenoate (MNXM1364393; chebi:30823), C18H33O2, charge -1, SMILES CCCCCCCC/C=C\CCCCCCCC(=O)[O-]
- 1-Acyl-2-oleoyl-sn-glycero-3-phospholipid (MNXM1137472; sabiorkM:32130)
- H2O (WATER; mnx:WATER), H2O, charge 0, SMILES [H]O[H]
EC numbers: 3.1.1.4 (phospholipase A2)

The same reaction in each source database:
- SABIO-RK 15763: H2O + 1-Acyl-2-oleoyl-sn-glycero-3-phospholipid = H+ + Oleate + 1-Acyl-sn-glycero-3-phospholipid
